MNXR121717: reaction in the MetaNetX namespace

Reaction: N(6)-(dimethylallyl)adenosine 5'-phosphate (MNXM2134) + a reduced flavin (MNXM728238) + O2 (MNXM735438) = 9-ribosyl-trans-zeatin 5'-phosphate (MNXM3375) + an oxidized flavin (MNXM729100) + H2O (WATER)
Not balanced or not checked.
EC numbers: 1.14.14

The same reaction in each source database:
- MetaCyc RXN-4308: N6-prenyladenosine 5'-phosphate + dioxygen + a reduced [NADPH-hemoprotein reductase] => trans-zeatin riboside monophosphate + an oxidized [NADPH-hemoprotein reductase] + H2O
